arachidonate 12-lipoxygenase
Rhea reaction RHEA:10428

Enzyme classification: EC 1.13.11.31, arachidonate 12-lipoxygenase
Equation: (5Z,8Z,11Z,14Z)-eicosatetraenoate + O2 = (12S)-hydroperoxy-(5Z,8Z,10E,14Z)-eicosatetraenoate
Left side:
- (5Z,8Z,11Z,14Z)-eicosatetraenoate [arachidonate]: CHEBI:32395; formula C20H31O2, charge -1; SMILES CCCCC/C=C\C/C=C\C/C=C\C/C=C\CCCC(=O)[O-]
- O2 [dioxygen]: CHEBI:15379; formula O2, charge 0; SMILES O=O
Right side:
- (12S)-hydroperoxy-(5Z,8Z,10E,14Z)-eicosatetraenoate [12(S)-HPETE(1−)]: CHEBI:57444; formula C20H31O4, charge -1; SMILES CCCCC/C=C\C[C@@H](/C=C/C=C\C/C=C\CCCC(=O)[O-])OO
Reaction SMILES (left to right): CCCCC/C=C\C/C=C\C/C=C\C/C=C\CCCC(=O)[O-].O=O>>CCCCC/C=C\C[C@@H](/C=C/C=C\C/C=C\CCCC(=O)[O-])OO
Status: approved, chemically balanced.
Gene Ontology function: GO:0004052 arachidonate 12(S)-lipoxygenase activity
Cross-references: MetaCyc ARACHIDONATE-12-LIPOXYGENASE-RXN; Reactome R-HSA-2161964.4; KEGG R01596

Enzymes curated in Swiss-Prot (16 proteins, 8 organisms):
- Bos taurus (Bovine): ALOX15, Polyunsaturated fatty acid lipoxygenase ALOX15 (P27479; experimental; PMID:1539676)
- Homo sapiens (Human): ALOX5, Polyunsaturated fatty acid 5-lipoxygenase (P09917; physiological direction left-to-right; experimental; PMID:23246375); ALOX15, Polyunsaturated fatty acid lipoxygenase ALOX15 (P16050; physiological direction left-to-right; experimental; PMID:1944593); ALOX12, Polyunsaturated fatty acid lipoxygenase ALOX12 (P18054; physiological direction left-to-right; experimental; PMID:17493578, PMID:22984144, PMID:24282679, PMID:8319693, PMID:8500694)
- Mus musculus (Mouse): Alox15, Polyunsaturated fatty acid lipoxygenase ALOX15 (P39654; physiological direction left-to-right; experimental; PMID:8188678); Alox12, Polyunsaturated fatty acid lipoxygenase ALOX12 (P39655; physiological direction left-to-right; experimental; PMID:11256953, PMID:8188678); Alox5, Polyunsaturated fatty acid 5-lipoxygenase (P48999; physiological direction left-to-right; experimental; PMID:23246375); Alox12e, Polyunsaturated fatty acid (12S)/(13S)-lipoxygenase, epidermal-type (P55249; physiological direction left-to-right; experimental; PMID:11256953, PMID:8798535, PMID:9037187)
- Oryctolagus cuniculus (Rabbit): ALOX15, Polyunsaturated fatty acid lipoxygenase ALOX15 (P12530; physiological direction left-to-right; experimental; PMID:9600854)
- Rattus norvegicus (Rat): Alox12e, Polyunsaturated fatty acid (12S)/(13S)-lipoxygenase, epidermal-type (D3ZQF9; physiological direction left-to-right; experimental; PMID:23382512); Alox12, Polyunsaturated fatty acid lipoxygenase ALOX12 (F1LQ70; physiological direction left-to-right; experimental; PMID:23382512); Alox5, Polyunsaturated fatty acid 5-lipoxygenase (P12527; physiological direction left-to-right; by similarity); Alox15, Polyunsaturated fatty acid lipoxygenase ALOX15 (Q02759; physiological direction left-to-right; experimental; PMID:15123652, PMID:8117750, PMID:8444196)
- Sus scrofa (Pig): ALOX15, Polyunsaturated fatty acid lipoxygenase ALOX15 (P16469; physiological direction left-to-right; experimental; PMID:17493578, PMID:8305485)
- Mesocricetus auratus (Golden hamster): ALOX5, Polyunsaturated fatty acid 5-lipoxygenase (P51399; physiological direction left-to-right; by similarity)
- Pongo abelii (Sumatran orangutan) (Pongo pygmaeus abelii): ALOX15, Polyunsaturated fatty acid lipoxygenase ALOX15 (Q5RBE8; physiological direction left-to-right; by similarity)

Literature: PMID:1539676, PMID:8305485, PMID:11256953, PMID:23382512, PMID:8188678, PMID:22984144, PMID:17493578, PMID:40683369
